GAS7 (growth arrest specific 7)
Homo sapiens, CollecTRI2

Regulator class: other regulator or complex
Content: signed links from curated resources and from text mining of abstracts (ExTRI2); counts in brackets are statements of an increase or a decrease

Activated targets (1):
- RUNX2 (RUNX family transcription factor 2): SIGNOR (2 up, 0 down); PMID 23840221
